Organism: Homo sapiens

Causal relations, from stimulus to outcome:
- PI3K (complex: PIK3R1, PIK3CA) up-regulates the quantity of PIP3 (small molecule) by chemical modification.
  Evidence (PMID 24647478; Homo sapiens): Stimulation of tyrosine kinase receptors initiates a signaling cascade that activates pi3k. Activated pi3k uses pip2 to generate pip3, 24647478
  Evidence (PMID 12040186; Homo sapiens): The activated PI3K converts the plasma membrane lipid phosphatidylinositol-4,5-bisphosphate [PI(4,5)P2] to phosphatidylinositol-3,4,5-trisphosphate [PI(3,4,5)P3].
- PI3K (complex) up-regulates the quantity of PIP3 (small molecule).
  Evidence (PMID 21798082; Homo sapiens): Phosphorylated irs then acts as docking site to recruit and activate phosphatidylinositol-3-kinase (pi3k) which phosphorylates membrane phospholipids, generating phosphoinositide-3,4,5-triphosphate (pip3) from phosphoinositide-4,5-biphosphate. (pip2).
- PI3K (complex) up-regulates the activity of AKT (protein family) (indirect).
  Evidence (PMID 19573809; Homo sapiens, breast cancer cell): However, here we show through phosphoprotein profiling and functional genomic studies that many PIK3CA mutant cancer cell lines and human breast tumors exhibit only minimal AKT activation and a diminished reliance on AKT for anchorage-independent growth
  Evidence (PMID 12167717; Homo sapiens): PKB induction requires phosphorylation of two critical residues, threonine 308 in the activation loop and serine 473 near the carboxyl terminus. Membrane localization of PKB was found to be a primary determinant of serine 473 phosphorylation. PI3K activity was equally important for promoting phosphorylation of serine 473,
- PI3K (complex) up-regulates the activity of AKT (protein family) by phosphorylation.
  Evidence (PMID 15526160; Homo sapiens): C-Kit promotes survival via PI3-kinase-dependent activation of Akt and phosphorylation of Bad, a pro-apoptotic molecule, at S136 in vivo.
- ERK1/2 (protein family: MAPK3, MAPK1) up-regulates AP1 (complex) by phosphorylation at Thr331 (CTPVVTCtPSCTAYT), Ser374 (PSSDSLSsPTLLAL), Thr232 (GGLPEVAtPESEEAF), Thr325 (TELEPLCtPVVTCTP).
  Evidence (PMID 12972619; Homo sapiens): In a previous study we have observed that exposure of nih 3t3 cells to pdgf or serum leads to c-fos phosphorylation by erk on specific residues, thr232, thr325, thr331, and ser374, within the cooh-terminal c-fos tad we have recently shown that erk phosphorylates multiple residues within the carboxylterminal transactivation domain (tad) of c-fos, thus resulting in its increased transcriptional activity.
  Evidence (PMID 7816602; Homo sapiens): Phosphorylation of the c-fos and c-jun hob1 motif stimulates its activation capacity here we show that the hob1-containing activation domain of c-fos is stimulated by ha-ras in vivo and phosphorylated by a map kinase family member in vitro and that mutating t232 to ala abolishes both functions.
- ERK1/2 (protein family) up-regulates the activity of LCK by phosphorylation.
  Evidence (PMID 8618896; Homo sapiens, HeLa cell; inferred from 70% family members): Phosphorylation at Ser-59 (or alternatively, its mutation to Glu) reverses the inhibition and allows interaction of the p56lck SH2 domain with p62. phosphotyrosine-independent binding of p62 to the p56lck SH2 domain appears to provide an alternative pathway for p56lck signaling that is regulated by Ser-59 phosphorylation.
- ERK1/2 (protein family) down-regulates BRAF by phosphorylation at Thr401 (STTGLSAtPPASLPG).
  Evidence (PMID 21135229; Homo sapiens): We show that b-raf is a calcineurin substrate;among calcineurin target residues on b-raf is t401, a site of negative feedback phosphorylation by erk1/2. Blocking calcineurin activity in _ cells prevents dephosphorylation of b-raf t401 and decreases b-raf and erk1/2 activities.
- ERK1/2 (protein family) down-regulates the activity of SOS1 by phosphorylation at Ser1197 (KAYSPRYsISDRTSI), Ser1132 (TLPHGPRsASVSSIS), Ser1167 (ESAPAESsPSKIMSK).
  Evidence (PMID 20724475; Homo sapiens, lung, breast): ERK activation was sufficient for the SOS1 phosphorylation and resulting inhibition of EGF-induced Ras activation. This result also showed that SOS1 could be phosphorylated by ERK in the absence of association with EGFR at the plasma membrane, which is a phosphotyrosine-dependent process.
  Evidence (PMID 8816480; Chlorocebus aethiops, COS cell): In this report, we describe the identification of five map kinase sites (s-1137, s-1167, s-1178, s-1193, and s-1197) on hsos1Replacing the MAP kinase phosphorylation sites with alanine residues results in an increase in the binding affinity of Grb2 to hSos1
- ERK1/2 (protein family) up-regulates CTTN by phosphorylation.
  Evidence (PMID 20444238; Homo sapiens, neuron; inferred from 70% family members): Cortactin is regulated by multiple phosphorylation events, including phosphorylation of s405 and s418 by extracellular regulated kinases (erk)1/2. Erk1/2 phosphorylation of cortactin has emerged as an important positive regulatory modification, enabling cortactin to bind and activate the arp2/3 regulator neuronal wiskott-aldrich syndrome protein (n-wasp), promoting actin polymerization and enhancing tumor cell movement.
- ERK1/2 (protein family) down-regulates the activity of MEK1/2 (protein family) by phosphorylation.
  Evidence (PMID 10567369; Homo sapiens, HEK-293 cell): An ERK2-binding site at the N terminus of MEK1 was reported to mediate their stable association. We examined the importance of this binding site in the feedback phosphorylation of mek1 on thr(292) and thr(386) by erk2
  Evidence (PMID 14993270; Chlorocebus aethiops, COS cell): We propose that activation of erk during adhesion creates a feedback system in which erk phosphorylates mek1 on t292, and this in turn blocks additional s298 phosphorylation in response to integrin signaling.
- ERK1/2 (protein family) down-regulates the activity of BRAF by phosphorylation at Ser151 (VARSNPKsPQKPIVR).
  Evidence (PMID 21478863; Homo sapiens, melanoma cell): We show that overactivation of the MAPK pathway, induced by the oncogenic Ras in melanoma, induces constitutive phosphorylation of BRAF on Ser151 by ERK, which inhibits NRAS-BRAF interaction
- ERK1/2 (protein family) down-regulates SOS1 by phosphorylation at Ser1193 (QPTSKAYsPRYSISD), Ser1178 (IMSKHLDsPPAIPPR).
  Evidence (PMID 20724475; Homo sapiens): ERK activation was sufficient for the SOS1 phosphorylation and resulting inhibition of EGF-induced Ras activation. This result also showed that SOS1 could be phosphorylated by ERK in the absence of association with EGFR at the plasma membrane, which is a phosphotyrosine-dependent process.
- ERK1/2 (protein family) down-regulates PAK1 by phosphorylation.
  Evidence (PMID 14993270; Homo sapiens; inferred from 70% family members): Activated erk can phosphorylate t292 in the prs, and this blocks the ability of pak to phosphorylate s298 and of rac-pak signaling to enhance mek1-erk complex formation.
- PIP3 (small molecule) up-regulates the activity of AKT (protein family) by relocalization.
  Evidence (PMID 23633519; Homo sapiens, prostate gland cancer cell): Akt is a serine-threonine protein kinase that plays important roles in cell growth, proliferation and apoptosis. It is activated after binding to phosphatidylinositol phosphates pips) with phosphate groups at positions 3,4 and 3,4,5 on the inositol ring.
  Evidence (PMID 23119004; Homo sapiens): Binding of IGF to IGF-1R activates PI3K to generate PIP3 which in turn recruits and activates proteins that contain a pleckstrin homology ph) domain, including AKT and PDK1.
- PIP3 (small molecule) up-regulates AKT (protein family) by relocalization.
  Evidence (PMID 8645147; Rattus norvegicus): Activated hyperphosphorylated Akt-1 bound to Ptd Ins(3,4,5)P3 -containing vesicles in a similar manner to the inactive dephosphorylated enzyme
- PIP3 (small molecule) up-regulates the activity of PDPK1 by chemical activation.
  Evidence (PMID 9094314; in vitro): We tested the kinase in the presence of several inositol phospholipids and found that only low micromolar concentrations of the D enantiomers of either phosphatidylinositol 3,4,5-triphosphate (PtdIns(3,4,5)P3) or PtdIns(3,4)P2 were effective in potently activating the kinase, which has been named PtdIns(3,4,5)P3-dependent protein kinase-1 (PDK1)
  Evidence (PMID 19951971; Homo sapiens): PIP3 recruits PDK1 and AKT to the plasma membrane, where PDK1 phosphorylates AKT on Thr308 in the activation loop of the kinase domain.
- PIP3 (small molecule) up-regulates the activity of PDPK1 by relocalization.
  Evidence (PMID 21798082; Homo sapiens): Pip3 acts in turn as a docking site for two kinases, phosphoinositide-dependent kinase 1 (PDK1) and AKT, and the subsequent phosphorylation of AKT at serine 308 by PDK1, leading to AKT activation.
  Evidence (PMID 9637919; Chlorocebus aethiops): In response to PDGF, binding of ptdlns (3,4,5)p3 and/or ptdlns(3,4)p2 to the PH domain of PDK-1 causes its translocation to the plasma membrane where it co-localises with PKB, significantly contributing to the scale of PKB activation.
- BRAF (Serine/threonine-protein kinase B-raf) up-regulates the activity of ERK1/2 (protein family) (indirect).
  Evidence (PMID 21900390; Homo sapiens): RAF, a cytoplasmic serine-threonine protein kinase, is a member of the RAS-RAF-MEK-ERK cell-signaling pathway [also known as the MAP kinase (MAPK) pathway], and it plays an essential role in mediating cellular differentiation, proliferation, senescence, and survival in response to extracellular cues. Raf phosphorylates and activates MAP-ERK kinase (MEK), which phosphorylates and activates extracellular signal-regulated kinase (ERK).
- BRAF up-regulates the activity of MEK1/2 (protein family) by phosphorylation.
  Evidence (PMID 21900390; Homo sapiens): BRAFV600E has been shown to initiate thyroid follicular cell transformation. The BRAFV600E mutation disrupts the hydrophobic interaction, enabling the BRAF kinase to fold into a catalytically active formation, resulting in an almost 500-fold increase in kinase activity. Mutant BRAF can dimerize and activate MEK without Ras activation.
  Evidence (PMID 8413257; in vitro): Raf-1 phosphorylation of MEK activated it, as judged by its ability to stimulate the phosphorylation of myelin basic protein by glutathione S-transferase-ERK1.
  Evidence (PMID 8131746; Mus musculus): Activation of mek family kinases requires phosphorylation of two conserved ser/thr residueserine residues 218 and 222 of human mek1 are the primary sites for phosphorylation by c-raf.
- BRAF down-regulates the activity of BRAF by phosphorylation at Ser467 (GQRIGSGsFGTVYKG), Ser465 (TVGQRIGsGSFGTVY), Ser614 (SHQFEQLsGSILWMA).
  Evidence (PMID 31929109; Homo sapiens): We previously identified that BRAFWT can autophosphorylate its P-loop (Ser-465/Ser-467) to inactivate itself in the absence of native substrate MEK
  Evidence (PMID 27345148; Homo sapiens, HEK-293T cell): The phosphorylation of S614 is mitogen inducible and the result of autophosphorylation. These data suggest that phosphorylation at this site is inhibitory, and part of the physiological shut-down mechanism of BRAF signalling.
- BRAF up-regulates MEK1/2 (protein family) by phosphorylation.
  Evidence (PMID 8668348; Homo sapiens): We show that, consequently, b-raf interacts with mek-1 and mek-2 with a better affinity than does c-raf-1, thus strengthening the notion that b-raf is a stronger mek activator than c-raf-l.
- SOS1 (Son of sevenless homolog 1) up-regulates the activity of HRAS as a guanine nucleotide exchange factor.
  Evidence (PMID 23132018; Homo sapiens): The enhancement of H-Ras GTP levels induced by oncogenic K-Ras was abrogated when the expression of endogenous Sos was suppressed, implicating Sos as an essential intermediate in the cross talk between oncogenic K-Ras and WT H-Ras.
- PAK1 (Serine/threonine-protein kinase PAK 1) up-regulates CTTN by phosphorylation at Ser405 (KTQTPPVsPAPQPTE), Ser418 (TEERLPSsPVYEDAA).
  Evidence (PMID 21079800; Homo sapiens): Strikingly, we find that pak1 phosphorylation of cortactin on serine residues 405 and 418 increases its association with n-wasp. Thus, pak1, by controlling the interaction between cortactin and n-wasp, could regulate the polymerization of actin during clathrin-independent endocytosis.
  Evidence (PMID 20444238; Homo sapiens): Strikingly, we find that pak1 phosphorylation of cortactin on serine residues 405 and 418 increases its association with n-wasp. Thus, pak1, by controlling the interaction between cortactin and n-wasp, could regulate the polymerization of actin during clathrin-independent endocytosis.
- PAK1 up-regulates the activity of PAK1 by phosphorylation at Ser57 (KKDRFYRsILPGDKT), Ser199 (PRPEHTKsVYTRSVI).
  Evidence (PMID 9032240; Chlorocebus aethiops, COS-7 cell): Cdc42 and Rac1 cause alpha-PAK autophosphorylation and kinase activation.
- PAK1 up-regulates the activity of MEK1/2 (protein family) by phosphorylation.
  Evidence (PMID 12876277; Homo sapiens): We find that adhesion to fibronectin induces pak1-dependent phosphorylation of mek1 on s298 and that this phosphorylation is necessary for efficient activation of mek1 and subsequent mapk activation.
- PAK1 down-regulates the activity of PAK1 by binding.
  Evidence (PMID 11804587; Homo sapiens, HEK-293 cell): We show that pak1 forms homodimers in vivo and that its dimerization is regulated by the intracellular level of gtp-cdc42 or gtp-rac1. The dimerized pak1 adopts a trans-inhibited conformation.
- PAK1 up-regulates F-actin_assembly (phenotype) (indirect).
  Evidence (PMID 29572236; Homo sapiens, prostate cancer cell line): RAC1 activation induces the actin remodeling and membrane ruffling necessary to form macropinosomes by activating PAK kinases
- CTTN (Src substrate cortactin) up-regulates the activity of ARP2/3 (complex) by binding.
  Evidence (PMID 11231575; Homo sapiens): Cortactin binds directly to the Arp2/3 complex and activates it to promote nucleation of actin filaments.
- AKT (protein family: AKT1, AKT2, AKT3) down-regulates BRAF by phosphorylation at Ser428 (GPQRERKsSSSSEDR), Thr440 (EDRNRMKtLGRRDSS), Ser364 (FGQRDRSsSAPNVHI).
  Evidence (PMID 10869359; Homo sapiens): We show that phosphorylation of b-raf by akt occurs at multiple residues within its amino terminal regulatory domain, at both the conserved and unique phosphorylation sites. Akt phosphorylated b-raf on s364 and s428 to inactivate its kinase activity b-raf contains three akt consensus sites, table i. One site, ser364 is conserved with c-raf;however, two sites, ser428 and thr439, are unique to b-raf
- AKT (protein family) up-regulates IKK-complex (complex) by phosphorylation.
  Evidence (PMID 19609947; Homo sapiens, thymoma cell): Although there are likely to be multiple levels of crosstalk between the pi3k-akt and nf-kb pathways, one mechanism has been attributed to direct phosphorylation of the amino acid residue t23 on ikb kinase alfa (ikkalfa) by akt, thereby leading to activation of this kinase upstream of nf-kb akt mediates ikkalpha phosphorylation at threonine 23 akt transiently associates in vivo with ikk and induces ikk activation. Akt mediates ikkalfa phosphorylation at threonine 23.Akt phosphorylates ikkalpha on t23, and this phosphorylation event is a prerequisite for the phosphorylation of p65 at s534 by ikkalpha and beta
- MEK1/2 (protein family: MAP2K2, MAP2K1) up-regulates the activity of ERK1/2 (protein family) by phosphorylation.
  Evidence (PMID 11730323; Mus musculus): Raf proteins have been shown to phosphorylate and activate MAPKKs (MAP kinase kinases) called MEKs (MAPK or ERK kinases) which in turn phosphorylate and activate MAPKs (MAP kinases) called ERKs
- MEK1/2 (protein family) up-regulates ERK1/2 (protein family) by phosphorylation.
  Evidence (PMID 11971971; Homo sapiens): Mapk1 is phosphorylated by map2k1/mek1 and map2k2/mek2 on thr-185 and tyr-187 in response to external stimuli like insulin or ngf. Both phosphorylations are required for activity.
- MEK1/2 (protein family) down-regulates MEK1/2 (protein family) (indirect).
  Evidence (PMID 18481201; Homo sapiens): Pd98059, a specific inhibitor of mek in addition, immunoblot and immunostaining analysis revealed that phosphorylation of erk was increased by treatment with sb203580;whereas pd98059 increased the phosphorylation of p38, which implies a seesaw-like balance between erk and p38 phosphorylation.
- PDPK1 (3-phosphoinositide-dependent protein kinase 1) up-regulates PRKCA by phosphorylation.
  Evidence (PMID 15209375; Homo sapiens): One of the most studied events controlled by ptdins(3,4,5)p3, comprises the activation of a of agc family protein kinases, including isoforms of protein kinase b (pkb)/akt, p70 ribosomal s6 kinase (s6k), serum and glucocorticoid-induced protein kinase (sgk) and protein kinase c (pkc), which play crucial roles in regulating physiological processes relevant to metabolism, growth, proliferation and survival. Here, we review recent biochemical, genetic and structural studies on the 3-phosphoinositide-dependent protein kinase-1 (pdk1), which phosphorylates and activates the agc kinase members regulated by pi 3-kinase. We also discuss whether inhibitors of pdk1 might have chemotherapeutic potential in the treatment of cancers in which the pdk1-regulated agc kinases are constitutively activated.
- PDPK1 up-regulates the activity of PAK1 by phosphorylation at Thr423 (PEQSKRStMVGTPYW).
  Evidence (PMID 10995762; Chlorocebus aethiops, COS-7 cell): P21-activated kinase (PAK1) is phosphorylated and activated by 3-phosphoinositide-dependent kinase-1 (PDK1). We identify threonine 423, a conserved threonine in the activation loop of kinase subdomain VIII, as the PDK1 phosphorylation site on PAK1.
- PDPK1 up-regulates the activity of AKT (protein family) by phosphorylation at Thr308 (KDGATMKtFCGTPEY).
  Evidence (PMID 15718470; Homo sapiens): Akt/PKB activation requires the phosphorylation of Thr308 in the activation loop by the phosphoinositide-dependent kinase 1 (PDK1) and Ser473 within the carboxyl-terminal hydrophobic motif by an unknown kinase.
  Evidence (PMID 15743829; Homo sapiens): 3-phosphoinositide-dependent kinase 1 (PDK1) phosphorylates the activation loop of a number of protein serine/threonine kinases of the AGC kinase superfamily, including protein kinase B (PKB; also called Akt),
  Evidence (PMID 10226025; Rattus norvegicus, brain): Protein kinase B (PKB) is activated by phosphorylation of Thr308 and of Ser473. Thr308 is phosphorylated by the 3-phosphoinositide-dependent protein kinase-1 (PDK1) but the identity of the kinase that phosphorylates Ser473 (provisionally termed PDK2) is unknown.
  Evidence (PMID 9512493; Homo sapiens, muscle, skeletal muscle, myotube): The activation of PKBbeta and PKBamma by PDK11 was accompanied by the phosphorylation of the residues equivalent to Thr308 in PKBalpha, namely Thr309 (PKBbeta) and Thr305 (PKBgamma)
  Evidence (PMID 12808134; Mus musculus): Akt1 and akt2 are phosphorylated and activated by the protein kinase pdk1 at thr-308 or thr-309, respectively, in the activation t-loop, and further activation occurs through phosphorylation at ser-473 or ser-474, respectively. In this paper, we demonstrate that this is indeed the case, and report the purification and initial characterization of a 3 phosphoinositide-dependent protein kinase, pdk1, which activates pkb by phosphorylating it at thr308. Akt is directly phosphorylated and activated by pdk1. Akt/pkb activation requires the phosphorylation of thr308 in the activation loop by the phosphoinositide-dependent kinase 1 (pdk1).
- PDPK1 up-regulates AKT (protein family) by phosphorylation.
  Evidence (PMID 21798082; Homo sapiens): Positive feedback involves mtorc2, which phosphorylates akt at serine 473, a phosphorylation required for maximum activation of akt in addition to phosphorylation at threonine 308 by pdk1.
- PDPK1 up-regulates MEK1/2 (protein family) by phosphorylation.
  Evidence (PMID 15175348; Homo sapiens): The identified pdk1 phosphorylation sites in mek1 and mek2 are ser222 and ser226, respectively, and are known to be essential for full activation.
- PDPK1 up-regulates the activity of MEK1/2 (protein family) by phosphorylation.
  Evidence (PMID 15175348; Homo sapiens, HEK-293 cell): In vitro kinase assay revealed that the direct targets of pdk1 in the mapk pathway were the upstream mapk kinases mek1 and mek2. The identified pdk1 phosphorylation sites in mek1 and mek2 are ser222 and ser226, respectively, and are known to be essential for full activation
- PDPK1 destabilizes PDPK1 by phosphorylation at Ser241 (SKQARANsFVGTAQY).
  Evidence (PMID 12177059; in vitro): PDK1 kinase activity is negatively regulated by binding to 14-3-3 through the PDK1 autophosphorylation site Ser-241. PDK1 binds to 14-3-3 in vivo and in vitro through the residues surrounding the autophosphorylation site Ser-241 and that the association is achieved only when Ser-241 has been phosphorylated
- PDPK1 up-regulates the activity of PDPK1 by phosphorylation at Ser241 (SKQARANsFVGTAQY).
  Evidence (PMID 11481331; Homo sapiens): In terms of the modulation of PDK1 activity by reversible phosphorylation, five pS sites have been identified on PDK1 in vivo, but only one of these sites, Ser-241 in the activation loop of PDK1, is essential for activity. It seems likely that PDK1 autophosphorylates itself on this residue.
  Evidence (PMID 10455013; Homo sapiens): Pdk1 is itself phosphorylated in vivo and whether phosphorylation plays a role in regulating its activity/ phosphorylation of ser-241 is essential for the activity of 3-phosphoinositide-dependent protein kinase-1
- PDPK1 acts, with unknown effect, on PDPK1 by phosphorylation at Ser410 (GLPQRSGsNIEQYIH), Ser25 (VVLCSCPsPSMVRTQ), Ser396 (SSSSSSHsLSASDTG), Ser393 (MQVSSSSsSHSLSAS).
  Evidence (PMID 10455013; Homo sapiens): 3-phosphoinositide-dependent protein kinase-1 (pdk1) expressed in unstimulated 293 cells was phosphorylated at ser-25, ser-241, ser-393, ser-396 and ser-410 and the level of phosphorylation of each site was unaffected by stimulation with insulin-like growth factor-1. Mutation of ser-241 to ala abolished pdk1 activity, whereas mutation of the other phosphorylation sites individually to ala did not affect pdk1 activity
- HRAS (GTPase HRas) up-regulates the activity of PI3K (complex) by binding.
  Evidence (PMID 8052307; Chlorocebus aethiops, COS cell): In vivo, dominant negative ras mutant n17 inhibits growth factor induced production of 3' phosphorylated phosphoinositides in pc12 cells, and transfection of ras, but not raf, into cos cells results in a large elevation in the level of these lipids. Grb2 binds and activates sos, which then activates ras, and this activates p110 independently of p85. it was also described that ras interacts with pi3k in a direct manner. lysine residue 227 is essential for the interaction of ras with pi3k
- HRAS up-regulates BRAF by binding.
  Evidence (PMID 7706312; Mus musculus, NIH-3T3 cell): Association of B-Raf with immobilized Ras occurred independently of prior stimulation of cells with serum, suggesting that primarily the production of GTP-Ras by mitogen stimulation is critical for the formation of B-Raf_GTP-Ras complexes.
  Evidence (PMID 18098337; Homo sapiens): BRAF kinase is a downstream target of KRAS and activates the MAPK pathway.
- HRAS up-regulates the activity of BRAF by binding.
  Evidence (PMID 21779497; Homo sapiens): The raf family of proteins (raf-1, a-raf, and b-raf) is serine/threonine kinases that bind to the effector region of ras-gtp, thus inducing translocation of the protein to the plasma membrane. Once there, raf proteins are activated and phosphorylated by different protein kinases.
- IKK-complex (complex: IKBKB, CHUK, IKBKG) down-regulates NFKBIA by phosphorylation at Ser32 (LLDDRHDsGLDSMKD), Ser36 (RHDSGLDsMKDEEYE).
  Evidence (PMID 9346241; Homo sapiens): We described the purification of a 900 kda protein kinase complex, the ikb kinase (ikk), that phosphorylates ikbalfa and ikbbeta at the sites that mediate their ubiquitination and degradation
  Evidence (PMID 21232017; Homo sapiens): Tak1 become activated and then phosphorilates and activates ikk2 which in turn now phosphorylates ikba, marking it for k48-ubiquitination and proteasomal degradation
- IKK-complex (complex) destabilizes NFKBIA by phosphorylation at Ser36 (RHDSGLDsMKDEEYE).
  Evidence (PMID 9346241; Homo sapiens, HeLa cell): We described the purification of a 900 kda protein kinase complex, the ikb kinase (ikk), that phosphorylates ikbalfa and ikbbeta at the sites that mediate their ubiquitination and degradation
- IKK-complex (complex) up-regulates NfKb-p65/p50 (complex) by phosphorylation.
  Evidence (PMID 15489227; Homo sapiens): Chromatographic fractionation of cell extracts allowed the identification of two distinct enzymatic activities phosphorylating ser-536. Peak 1 represents an unknown kinase, whereas peak 2 contained ikkalpha, ikkbeta, ikkepsilon, and tbk1. collectively, our results provide evidence for at least five kinases that converge on ser-536 of p65 and a novel function for this phosphorylation site in the recruitment of components of the basal transcriptional machinery to the interleukin-8 promoter.
  Evidence (PMID 19609947; Homo sapiens, HEK-293 cell): Our data suggest that the stimulation of nfkb by akt is dependent on the phosphorylation of p65 at s534, mediated by ikk (ikb kinase) alfa and beta.
- IKK-complex (complex) down-regulates IKK-complex (complex) by phosphorylation.
  Evidence (PMID 10195894; Homo sapiens): Once activated, ikkbeta autophosphorylated at a carboxyl-terminal serine cluster. Such phosphorylation decreased ikk activity and may prevent prolonged activation of the inflammatory response
- ARP2/3 (complex: ARPC2, ARPC3, ARPC5, ARPC4, ACTR3, ACTR2, ARPC1A) up-regulates the quantity of F-actin_assembly (phenotype) by binding.
  Evidence (PMID 27871158; Homo sapiens, blood platelet): The Arp2/3 complex stimulates the assembly of actin filaments.
- ARP2/3 (complex) up-regulates F-actin_assembly (phenotype) (indirect).
  Evidence (PMID 12479800; Homo sapiens): The Arp2/3 complex concentrates at leading edges, where it catalyzes the growth of branched actin networks that are believed to provide the protrusive force for leading edge extension.

Genes: ACTR2, ACTR3, AKT1, AKT2, AKT3, ARPC1A, ARPC2, ARPC3, ARPC4, ARPC5, BRAF, CD247, CD28, CD3D, CD3E, CD3G, CHUK, CTTN, FOS, FYN, GRB2, HRAS, IKBKB, IKBKG, JUN, LAT, LCK, LCP2, MAP2K1, MAP2K2, MAPK1, MAPK3, MAPK8, NFATC1, NFKB1, NFKBIA, P62158, PAK1, PDPK1, PIK3CA, PIK3R1, PLCG1, PPP3CA, PPP3R1, PRKCA, PTPRC, RELA, SOS1, TRAC, TRBC1, ZAP70

Pathway: T cell activation (part 2 of 2)
SIGNOR pathway: SIGNOR-TCAView